Known regulatory mechanisms of NRF2, highlighting miRNA-mediated influences
miRNA Influences in NRF2 Pathway Interactions within Cancer Models. Duncan Ayers, et al. J Nucleic Acids. 2015;2015:143636. PMC4546755, F1

Known regulatory mechanisms of NRF2, highlighting miRNA-mediated influences. Important regulatory pathways include the inhibition of the NF-κB proinflammatory and ROS pathways. Eight miRNAs have also been identified as direct modulators of NRF2 expression at the transcriptomic level.

Text mining of the figure suggests these Homo sapiens genes: KEAP1, AHR, CUL3, CDKN1A, MIR125B1, MIR29B1, MIR3651, MIR27A, NQO1
